CalM/SchM, N-methyltransferase (MITE MITE0000493; uniprot UPI000213054F, genpept AEH42477.1)

Organism: Streptomyces chartreusis NRRL 3882
Cluster: A23187 (MIBiG BGC0000032)
Cofactors: SAM
CalM also mentioned as SchM functions as a SAM-dependent N-methyltransferase in the biosynthesis of calcimycin (A23187)

Reaction 1: methylation. CalM catalyzes methyl transfer to N-demethyl calcimycin to get the final product calcimycin
  CC1CCC2(OC1Cc1nc3c(C(=O)O)c(N)ccc3o1)OC(C(C)C(=O)c1ccc[nH]1)C(C)CC2C => CNc1ccc2oc(CC3OC4(CCC3C)OC(C(C)C(=O)c3ccc[nH]3)C(C)CC4C)nc2c1C(=O)O (CalM/SchM is a type of N-methyltransferase responsible for the transfers of a methyl group to the precursor N-demethyl calcimycin to produce the antibiotic calcimycin (A23187) in Streptomyces chartreusis.)
  reaction SMARTS: [#6:1]-[#6:2]1-[#6:23](-[#6:24]-[#6:25]2:[#8:29]:[#6:28]3:[#6:30]:[#6:31]:[#6:32](-[#7:37]):[#6:33](-[#6:34](-[#8:36])=[#8:35]):[#6:27]:3:[#7:26]:2)-[#8:22]-[#6:5]2(-[#8:10]-[#6:9](-[#6:11](-[#6:13](-[#6:15]3:[#7:19]:[#6:18]:[#6:17]:[#6:16]:3)=[#8:14])-[#6:12])-[#6:8](-[#6:20])-[#6:7]-[#6:6]-2-[#6:21])-[#6:4]-[#6:3]-1>>[#6:1]-[#6:2]1-[#6:23](-[#6:24]-[#6:25]2:[#8:29]:[#6:28]3:[#6:30]:[#6:31]:[#6:32](-[#7:37]-[#6]):[#6:33](-[#6:34](-[#8:36])=[#8:35]):[#6:27]:3:[#7:26]:2)-[#8:22]-[#6:5]2(-[#8:10]-[#6:9](-[#6:11](-[#6:13](-[#6:15]3:[#7:19]:[#6:18]:[#6:17]:[#6:16]:3)=[#8:14])-[#6:12])-[#6:8](-[#6:20])-[#6:7]-[#6:6]-2-[#6:21])-[#6:4]-[#6:3]-1
  evidence: In vitro assay, Knock-out studies; doi:10.1016/j.biochi.2013.03.014, doi:10.1128/AAC.01130-10

References: doi:10.1128/AAC.01130-10, doi:10.1016/j.biochi.2013.03.014